RHEA:69580: dGMP + inosine = 2'-deoxyguanosine + IMP

Left side:
- dGMP [2'-deoxyguanosine 5'-monophosphate(2−)]: CHEBI:57673; formula C10H12N5O7P, charge -2; SMILES Nc1nc2c(ncn2[C@H]2C[C@H](O)[C@@H](COP(=O)([O-])[O-])O2)c(=O)[nH]1
- inosine: CHEBI:17596; formula C10H12N4O5, charge 0; SMILES OC[C@H]1O[C@@H](n2cnc3c(O)ncnc32)[C@H](O)[C@@H]1O
Right side:
- 2'-deoxyguanosine: CHEBI:17172; formula C10H13N5O4, charge 0; SMILES Nc1nc2c(ncn2[C@H]2C[C@H](O)[C@@H](CO)O2)c(=O)[nH]1
- IMP [IMP(2−)]: CHEBI:58053; formula C10H11N4O8P, charge -2; SMILES O=c1[nH]cnc2c1ncn2[C@@H]1O[C@H](COP(=O)([O-])[O-])[C@@H](O)[C@H]1O
Reaction SMILES (left to right): NC1=NC2=C(N=CN2[C@H]2C[C@H](O)[C@@H](COP(=O)([O-])[O-])O2)C(=O)N1.OC[C@H]1O[C@@H](N2C=NC3=C(O)N=CN=C32)[C@H](O)[C@@H]1O>>NC1=NC2=C(N=CN2[C@H]2C[C@H](O)[C@@H](CO)O2)C(=O)N1.O=C1NC=NC2=C1N=CN2[C@@H]1O[C@H](COP(=O)([O-])[O-])[C@@H](O)[C@H]1O
Status: approved, chemically balanced.
Gene Ontology function: GO:0050146 nucleoside phosphotransferase activity
Specific form of: a 2'-deoxyribonucleoside + a ribonucleoside 5'-phosphate = a ribonucleoside + a 2'-deoxyribonucleoside 5'-phosphate (RHEA:19961)

Enzymes curated in Swiss-Prot (8 proteins, 8 organisms):
- Bos taurus (Bovine): NT5C2, Cytosolic purine 5'-nucleotidase (O46411; experimental; PMID:8031149, PMID:9371705)
- Homo sapiens (Human): NT5C2, Cytosolic purine 5'-nucleotidase (P49902; experimental; PMID:1659319, PMID:9371705)
- Gallus gallus (Chicken): NT5C2, Cytosolic purine 5'-nucleotidase (Q5ZIZ4; by similarity)
- Mus musculus (Mouse): Nt5c2, Cytosolic purine 5'-nucleotidase (Q3V1L4; by similarity)
- Pongo abelii (Sumatran orangutan) (Pongo pygmaeus abelii): NT5C2, Cytosolic purine 5'-nucleotidase (Q5RA22; by similarity)
- Rattus norvegicus (Rat): Nt5c2, Cytosolic purine 5'-nucleotidase (D3ZMY7; by similarity)
- Xenopus laevis (African clawed frog): nt5c2, Cytosolic purine 5'-nucleotidase (Q6DKB0; by similarity)
- Xenopus tropicalis (Western clawed frog) (Silurana tropicalis): nt5c2, Cytosolic purine 5'-nucleotidase (Q5EBF1; by similarity)

Literature: PMID:9371705, PMID:8031149, PMID:1659319
